Dietary Chromium Restriction of Pregnant Mice Changes the Methylation Status of Hepatic Genes Involved with Insulin Signaling in Adult Male Offspring
Dietary Chromium Restriction of Pregnant Mice Changes the Methylation Status of Hepatic Genes Involved with Insulin Signaling in Adult Male Offspring. Qian Zhang, et al. PLoS One. 2017;12(1):e0169889. PMC5224989, F3

The red box indicates hypermethylated gene. CON: control diet; LC, low chromium diet; KEGG, Kyoto Encyclopedia of Genes and Genomes.

Text mining of the figure suggests these Homo sapiens genes: FAS, INS, INSR, TSC2, RHEB, BAD, MTOR, EIF4E, GRB2
